Reaction: O2 + 4-Trimethylammoniobutanoate + 3-Bromo-2-ketoglutarate <-> CO2 + L-Carnitine + 3-Bromo-succinate (SABIO-RK)

Rattus norvegicus: gamma-butyrobetaine dioxygenase (EC 1.14.11.1), Bbox1 (Q9QZU7). Source: Rat Liver gamma-Butyrobetaine Hydroxylase Catalyzed Reaction: Influence of Potassium, Substrates, and Substrate Analogues on Hydroxylation and Decarboxylation (PMID 3378057).
  3-Bromo-2-ketoglutarate + 4-Trimethylammoniobutanoate + O2 => 3-Bromo-succinate + CO2 + L-Carnitine; tissue liver; activated by K+; pH 7, 37 °C; concentration(3-Bromo-succinate) 0 to 0.001 M, Km(3-Bromo-succinate) 0.0002 M, concentration(3-Bromo-succinate) 0.00022 M, Vmax 9e-08 mol s^-1 g^-1, concentration(K+) 0.1 M, concentration(unknown compound) 0.02 mg/ml